Organism: Homo sapiens

Ligands in cell-cell communication lists:
- ALDH1A1 (Aldehyde dehydrogenase 1A1): listed by OmniPath ligrecextra
- ALDH1A2 (Retinal dehydrogenase 2): listed by OmniPath ligrecextra
- ALDH1A3 (Retinaldehyde dehydrogenase 3): listed by OmniPath ligrecextra
- Cholesterol: listed by MEBOCOST; metabolite nuclear receptor
- NPPA (Natriuretic peptides A): listed by Qiao 2014
- RA (made or released through ALDH1A1+ALDH1A1): listed by CellChatDB v2; RA signalling; non-protein signaling
- RA (made or released through ALDH1A2): listed by CellChatDB v2; RA signalling; non-protein signaling
- RA (made or released through ALDH1A3): listed by CellChatDB v2; RA signalling; non-protein signaling
- Stearic acid: listed by MetaLinksDB; metabolite binding; score 795
- all-trans-Retinoic acid: listed by MetaLinksDB; metabolite binding; score 984; metabolite inhibition; metabolite activation
- atRetinoicAcid (made or released through ALDH1A1): listed by CellPhoneDB v5; Signaling by Retinoic Acid; ligand-receptor
- atRetinoicAcid (made or released through ALDH1A2): listed by CellPhoneDB v5; Signaling by Retinoic Acid; ligand-receptor
- atRetinoicAcid (made or released through ALDH1A3): listed by CellPhoneDB v5; Signaling by Retinoic Acid; ligand-receptor

Receptor: RORB
Protein name: Nuclear receptor ROR-beta